# POLB
Organism: Homo sapiens

Complexes listed under this subunit:
- POLB, XRCC1 [KEGG-MEDICUS]
- POLB x2 [PDB; PDB:4f5r, PDB:6uok]
- 9-1-1-POLB complex: RAD1, HUS1, POLB, RAD9A [CORUM, Compleat; PMID 15314187]